Nron (MGI:MGI:2444126)
Organism: Mus musculus
Type: Gene Ontology causal activity model

Annotated activities:
- Nron acts causally upstream of or within negative regulation of dephosphorylation [genetic interaction: PMID 21709260]
- Nron acts causally upstream of or within regulation of cytokine production [mutant phenotype: PMID 21709260]
- Nron acts causally upstream of or within regulation of calcineurin-NFAT signaling cascade [genetic interaction: PMID 21709260]
Other statements:
- Nron (part of ribonucleoprotein complex) [direct assay: PMID 21709260]